5'-Orotidylic acid + Pyrophosphate = Orotic acid + D-5-Phospho-ribosyl 1-diphosphate ( Pyrimidine Nucleotides and Nucleosides metabolism )
Source: INOH, through Pathway Commons. Organism: Homo sapiens.
These relations were computed from reaction records, so a cited paper may support only one of the underlying steps. Where INOH names a whole class, such as kinases, every member is listed, tested or not.

Binary relations derived from the pathway's reactions:
- Each of orotidine 5'-phosphate, orotic acid, 5-O-phosphono-alpha-D-ribofuranosyl diphosphate is consumed under control of UMPS.
- orotidine 5'-phosphate is used to produce 5-O-phosphono-alpha-D-ribofuranosyl diphosphate, orotic acid.
- Each of orotic acid, 5-O-phosphono-alpha-D-ribofuranosyl diphosphate is used to produce orotidine 5'-phosphate.
- UMPS controls production of 5-O-phosphono-alpha-D-ribofuranosyl diphosphate, orotic acid, orotidine 5'-phosphate.
- Diphosphate reacts with orotidine 5'-phosphate.
- orotic acid reacts with 5-O-phosphono-alpha-D-ribofuranosyl diphosphate.

Genes (1): UMPS
Small molecules (4): 5-O-phosphono-alpha-D-ribofuranosyl diphosphate; Diphosphate; orotic acid; orotidine 5'-phosphate